Pathway: nicotine biosynthesis
Organism: Nicotiana sylvestris (Wood tobacco) (South American tobacco)

Class: Alkaloid biosynthesis

Member: Isoflavone reductase homolog A622, gene A622, UniProt Q76LW3, EC 1.3.1.-
  Location: Cytoplasm
  Function: NADPH-binding protein (PubMed:12369619). Involved in the biosynthesis of pyridine alkaloid natural products, leading mainly to the production of anabasine, anatabine, nicotine and nornicotine, effective deterrents against herbivores with antiparasitic and pesticide properties (neurotoxins); nornicotine serves as the precursor in the synthesis of the carcinogen compound N'-nitrosonornicotine (NNN) (By similarity). Reductase involved in a late step of tobacco alkaloid biosynthesis (By similarity). Triggers either the formation of a nicotinic acid-derived precursor or the final condensation reaction of tobacco alkaloids (By similarity).
  Evidence for the pathway: by similarity
